Binding of antagonist to thyroid hormone receptor
Key event 2216, AOP-Wiki

Level of organisation: Molecular
Downstream events: Antagonism, Thyroid Receptor

Part of:
- Reduced oligodendrocyte differentiation during neurodevelopment leading to impaired learning and memory (AOP 525, as molecular initiating event)